microRNA: hsa-miR-4311
Species: Homo sapiens
Database: miRTarBase
Content: experimentally tested microRNA to target interactions; genes are those of the organism named

Weak evidence from HITS-CLIP, PMID 19536157 (2):
CDC42BPA, PGAP3

Weak evidence from HITS-CLIP, PMID 23313552 (5):
- AVL9 (AVL9 cell migration associated)
- GLRA3 (glycine receptor alpha 3)
- GPR137C (G protein-coupled receptor 137C)
- SARAF (store-operated calcium entry associated regulatory factor)
- SYNPO (synaptopodin)

Weak evidence from HITS-CLIP, PMID 23706177 (1):
- RS1 (retinoschisin 1)

Weak evidence from HITS-CLIP, PMID 23824327 (21):
ADCYAP1R1, BGN, C8orf33, CDKAL1, CFAP97D1, CHRDL1, FAM53B, GADL1, GPR173, GUCA1B, KAT6B, MRM2, NFIA, PLAAT5, PTPRT, RANBP2, SLC44A1, SSR3, TM9SF4, VCPIP1, ZNF226

Weak evidence from HITS-CLIP, PMID 24906430 (1):
- SGIP1 (SH3GL interacting endocytic adaptor 1)

Weak evidence from HITS-CLIP, PMID 27418678 (8):
COX6B1 ERBB3 FAM107B KLHL38 NFIC PLD5 PPARGC1A STS

Weak evidence from HITS-CLIP, PMID 28735896 (1):
- ZNF248 (zinc finger protein 248)

Weak evidence from PAR-CLIP, PMID 20371350 (28):
- PURA (purine rich element binding protein A)
- TFDP1 (transcription factor Dp-1)
- MYL12B (myosin light chain 12B)
- BAAT (bile acid-CoA:amino acid N-acyltransferase)
- MIEF1 (mitochondrial elongation factor 1)
- ISCA1 (iron-sulfur cluster assembly 1)
- TUBB2A (tubulin beta 2A class IIa)
- SON (SON DNA and RNA binding protein)
- PRRG4 (proline rich and Gla domain 4)
- ACVR2A (activin A receptor type 2A)
- TRMT9B (tRNA methyltransferase 9B (putative))
- SLC67A2 (solute carrier family 67 member 2)
- RNPS1 (RNA binding protein with serine rich domain 1)
- PSME3 (proteasome activator subunit 3)
- PCCB (propionyl-CoA carboxylase subunit beta)
- BIRC5 (baculoviral IAP repeat containing 5)
- SLC3A2 (solute carrier family 3 member 2)
- SIVA1 (SIVA1 apoptosis inducing factor)
- EFHD2 (EF-hand domain family member D2)
- DUSP7 (dual specificity phosphatase 7)
- RAB6C (RAB6C, member RAS oncogene family)
- WRN (WRN RecQ like helicase)
- ZNF391 (zinc finger protein 391)
- CDC27 (cell division cycle 27)
- SLC5A3 (solute carrier family 5 member 3)
- ORC4 (origin recognition complex subunit 4)
- ID4 (inhibitor of DNA binding 4)
- CTDNEP1 (CTD nuclear envelope phosphatase 1)

Weak evidence from PAR-CLIP, PMID 21572407 (20):
APP, ATP13A3, DDX5, FRS2, HOXA13, MED19, NKIRAS2, OTUD3, PAICS, PAK2, PDZRN4, PHLPP2, RRAGD, SKI, TP53RK, YWHAH, YWHAQ, ZIC2, ZNF611, ZSCAN12

Weak evidence from PAR-CLIP, PMID 22012620 (20):
- INTU (inturned planar cell polarity protein)
- GPBP1 (GC-rich promoter binding protein 1)
- TIPARP (TCDD inducible poly(ADP-ribose) polymerase)
- G6PC1 (glucose-6-phosphatase catalytic subunit 1)
- PNISR (PNN interacting serine and arginine rich protein)
- PHF6 (PHD finger protein 6)
- MBL2 (mannose binding lectin 2)
- NUFIP2 (nuclear FMR1 interacting protein 2)
- CCSAP (centriole, cilia and spindle associated protein)
- PNN (pinin, desmosome associated protein)
- BMP2K (BMP2 inducible kinase)
- HEMK1 (HemK methyltransferase 1, mitochondrial release factors N(5)-glutamine)
- RIMOC1 (RAB7A interacting MON1-CCZ1 complex subunit 1)
- ATP6V1B2 (ATPase H+ transporting V1 subunit B2)
- CRIM1 (cysteine rich transmembrane BMP regulator 1)
- HGFAC (HGF activator)
- CECR2 (CECR2 histone acetyl-lysine reader)
- YTHDF3 (YTH N6-methyladenosine RNA binding protein F3)
- CEP97 (centrosomal protein 97)
- ARL11 (ARF like GTPase 11)

Weak evidence from PAR-CLIP, PMID 22100165 (13):
- ABCB5 (ATP binding cassette subfamily B member 5)
- BRMS1L (BRMS1 like transcriptional repressor)
- COPRS (coordinator of PRMT5 and differentiation stimulator)
- HACD4 (3-hydroxyacyl-CoA dehydratase 4)
- IRS1 (insulin receptor substrate 1)
- KLHL31 (kelch like family member 31)
- PHKG2 (phosphorylase kinase catalytic subunit gamma 2)
- POU2F1 (POU class 2 homeobox 1)
- PRDM15 (PR/SET domain 15)
- PTPRN2 (protein tyrosine phosphatase receptor type N2)
- SSH2 (slingshot protein phosphatase 2)
- TAB2 (TGF-beta activated kinase 1 (MAP3K7) binding protein 2)
- TPD52 (tumor protein D52)

Weak evidence from PAR-CLIP, PMID 22291592 (2):
BCL11B, PRDM6

Weak evidence from PAR-CLIP, PMID 23446348 (12):
- AKAP6 (A-kinase anchoring protein 6)
- CALM1 (calmodulin 1)
- CEBPG (CCAAT enhancer binding protein gamma)
- GTF2A1 (general transcription factor IIA subunit 1)
- MRPL17 (mitochondrial ribosomal protein L17)
- POFUT1 (protein O-fucosyltransferase 1)
- PRKD3 (protein kinase D3)
- SMG1 (SMG1 nonsense mediated mRNA decay associated PI3K related kinase)
- SPATA2 (spermatogenesis associated 2)
- TARDBP (TAR DNA binding protein)
- TLE3 (TLE family member 3, transcriptional corepressor)
- WASF3 (WASP family member 3)

Weak evidence from PAR-CLIP, PMID 23592263 (19):
- AP3D1 (adaptor related protein complex 3 subunit delta 1)
- ARL6IP1 (ARL6 interacting reticulophagy regulator 1)
- BICRAL (BICRA like chromatin remodeling complex associated protein)
- CHAC1 (ChaC glutathione specific gamma-glutamylcyclotransferase 1)
- CNOT4 (CCR4-NOT transcription complex subunit 4)
- DDX6 (DEAD-box helicase 6)
- GATAD2A (GATA zinc finger domain containing 2A)
- GIGYF1 (GRB10 interacting GYF protein 1)
- IPMK (inositol polyphosphate multikinase)
- PLAGL2 (PLAG1 like zinc finger 2)
- PRSS16 (serine protease 16)
- SBK1 (SH3 domain binding kinase 1)
- SLC19A3 (solute carrier family 19 member 3)
- SYNGR2 (synaptogyrin 2)
- TMEM64 (transmembrane protein 64)
- TSPYL4 (TSPY like 4)
- WAC (WW domain containing adaptor with coiled-coil)
- ZNF394 (zinc finger protein 394)
- ZNF827 (zinc finger protein 827)

Weak evidence from PAR-CLIP, PMID 24398324 (16):
- ANKRD11 (ankyrin repeat domain 11)
- CASP2 (caspase 2)
- CCDC88A (coiled-coil and HOOK domain protein 88A)
- CCND1 (cyclin D1)
- CHRM3 (cholinergic receptor muscarinic 3)
- GXYLT2 (glucoside xylosyltransferase 2)
- HNRNPC (heterogeneous nuclear ribonucleoprotein C)
- LONRF3 (LON peptidase N-terminal domain and ring finger 3)
- MAG (myelin associated glycoprotein)
- MAP2K7 (mitogen-activated protein kinase kinase 7)
- MEIS1 (Meis homeobox 1)
- RPRD2 (regulation of nuclear pre-mRNA domain containing 2)
- SFT2D2 (SFT2 domain containing 2)
- SRCAP (Snf2 related CREBBP activator protein)
- TERB2 (telomere repeat binding bouquet formation protein 2)
- ZBTB4 (zinc finger and BTB domain containing 4)

Weak evidence from PAR-CLIP, PMID 26701625 (9):
HDGF, TMEM127, POLE3, TEX261, RAC1, STIP1, NEDD8, PLEKHM1, VPS26B

Weak evidence from PAR-CLIP, PMID 27292025 (18):
SIGLEC10 SYT17 TRIM71 ZNF347 CYP27B1 GNG7 ZNF805 ATP8B2 MORC4 WASF2 KLHL18 GRB10 HCFC1 CDK12 NFAT5 MRPS21 DCLK2 TSKU
